Reaction: FAD + Propanoyl-CoA <-> Acryloyl-CoA + FADH2 (SABIO-RK)
Pathways: beta-Alanine metabolism
KEGG Reaction: R00924
MetaNetX Reaction: MNXR146097
Rhea Reaction: 31290

Homo sapiens: butyryl-CoA dehydrogenase (EC 1.3.8.1), ACADS (P16219). Source: Purification and properties of short chain acyl-CoA, medium chain acyl-CoA, and isovaleryl-CoA dehydrogenases from human liver (PMID 3597357).
  - FAD + Propanoyl-CoA => Acryloyl-CoA + FADH2; tissue liver; activated by Phenazine methosulfate
  - FAD + Propanoyl-CoA => Acryloyl-CoA + FADH2; tissue liver; activated by Electron-transferring flavoprotein
Homo sapiens: isovaleryl-CoA dehydrogenase (EC 1.3.8.4), IVD (P26440). Source: Purification and properties of short chain acyl-CoA, medium chain acyl-CoA, and isovaleryl-CoA dehydrogenases from human liver (PMID 3597357).
  - FAD + Propanoyl-CoA => Acryloyl-CoA + FADH2; tissue liver; activated by Phenazine methosulfate